Pathway: Secondary metabolite biosynthesis
Organism: Gibberella moniliformis (strain M3125 / FGSC 7600) (Maize ear and stalk rot fungus) (Fusarium verticillioides)

Class: Secondary metabolite biosynthesis

Member: Cytochrome P450 monooxygenase FUM15, gene FUM15, UniProt W7LC91, EC 1.-.-.-
  Cofactors: heme
  Location: Endoplasmic reticulum
  Function: Cytochrome P450 monooxygenase; part of the gene cluster that mediates the biosynthesis of fumonisins B1 (FB1), B2 (FB2), B3 (FB3), and B4 (FB4), which are carcinogenic mycotoxins (PubMed:12620260). Within the pathway, FUM15 may be responsible for the hydroxylations at positions C-14 and/or C-15 (PubMed:12620260). Also plays a role in self-protection from FB1 toxicity, probably through derivatization of FB1, and may contribute to ceramide biosynthesis (PubMed:39704544). The biosynthesis starts with the FUM1-catalyzed carbon chain assembly from one molecule of acetyl-CoA, eight molecules of malonyl-CoA, and two molecules of methionine (in S-adenosyl form). The C18 polyketide chain is released from the enzyme by a nucleophilic attack of a carbanion, which is derived from R-carbon of alanine by decarboxylation, on the carbonyl carbon of polyketide acyl chain. This step is catalyzed by the pyridoxal 5'-phosphate-dependent aminoacyl transferase FUM8. The resultant 3-keto intermediate is then stereospecifically reduced to a 3-hydroxyl product by reductase FUM13. Subsequent oxidations at C-10 by the cytochrome P450 monooxygenase FUM2, C-14 and C-15 by FUM6, FUM12 or FUM15, tricarballylic esterification of the hydroxyl groups on C-14 and C-15 by acyltransferase FUM14, and C-5 hydroxylation by 2-keto-glutarate-dependent dioxygenase FUM3 furnish the biosynthesis of fumonisins. The tricarballylic moieties are most likely derived from the citric acid cycle, and their addition to the carbon backbone may involve FUM7, FUM10, FUM11 and FUM14 (Probable).
  Evidence for the pathway: experimental (PMID:12620260)
